Clofibrate
Oryctolagus cuniculus, Comparative Toxicogenomics Database, MeSH D002994

Interactions in context:
- Clofibrate inhibits the reaction [IL1B protein results in increased expression of MMP13 mRNA] (PMID 16572457)
- Clofibrate inhibits the reaction [IL1B protein results in increased expression of MMP1 mRNA] (PMID 16572457)
- Clofibrate inhibits the reaction [IL1B protein results in increased expression of MMP3 mRNA] (PMID 16572457)
- Clofibrate promotes the reaction [IL1B protein results in increased expression of IL1RN mRNA] (PMID 16572457)
- [Clofibrate promotes the reaction [IL1B protein results in increased expression of IL1RN mRNA]] which results in increased expression of MMP13 mRNA (PMID 16572457)
- [Clofibrate promotes the reaction [IL1B protein results in increased expression of IL1RN mRNA]] which results in increased expression of MMP1 mRNA (PMID 16572457)
- [Clofibrate promotes the reaction [IL1B protein results in increased expression of IL1RN mRNA]] which results in increased expression of MMP3 mRNA (PMID 16572457)
- Clofibrate promotes the reaction [IL1B protein results in increased expression of IL1RN protein modified form] (PMID 16572457)
- PPARA promotes the reaction [Clofibrate promotes the reaction [IL1B protein results in increased expression of IL1RN mRNA]] (PMID 16572457)
